Csad (MGI:MGI:2180098)
Organism: Mus musculus
Type: Gene Ontology causal activity model

Annotated activities:
- Csad has carboxy-lyase activity [author statement supported by traceable reference: PMID 11997111]
- Csad acts causally upstream of or within L-cysteine catabolic process [author statement supported by traceable reference: PMID 11997111]
- Csad acts causally upstream of or within taurine metabolic process [author statement supported by traceable reference: PMID 11997111]
- Csad acts causally upstream of or within taurine biosynthetic process [mutant phenotype: PMID 24639894]